RHEA:76675: 1-deoxysphinganine + a fatty acyl-CoA = N-acyl-1-deoxysphinganine + CoA + H(+)

Left side:
- 1-deoxysphinganine [1-deoxysphinganine(1+)]: CHEBI:67109; formula C18H40NO, charge 1; SMILES CCCCCCCCCCCCCCC[C@@H](O)[C@H](C)[NH3+]
- a fatty acyl-CoA [fatty acyl-CoA(4−)]: CHEBI:77636; formula C22H31N7O17P3SR, charge -4; SMILES *C(=O)SCCNC(=O)CCNC(=O)[C@H](O)C(C)(C)COP(=O)([O-])OP(=O)([O-])OC[C@H]1O[C@@H](n2cnc3c(N)ncnc32)[C@H](O)[C@@H]1OP(=O)([O-])[O-]
Right side:
- N-acyl-1-deoxysphinganine: CHEBI:67111; formula C19H38NO2R, charge 0; SMILES *C(=O)N[C@@H](C)[C@H](O)CCCCCCCCCCCCCCC
- CoA [coenzyme A(4−)]: CHEBI:57287; formula C21H32N7O16P3S, charge -4; SMILES CC(C)(COP(=O)([O-])OP(=O)([O-])OC[C@H]1O[C@@H](n2cnc3c(N)ncnc32)[C@H](O)[C@@H]1OP(=O)([O-])[O-])[C@@H](O)C(=O)NCCC(=O)NCCS
- H(+) [hydron]: CHEBI:15378; formula H, charge 1; SMILES [H+]
Reaction SMILES (left to right): CCCCCCCCCCCCCCC[C@@H](O)[C@H](C)[NH3+].*C(=O)SCCNC(=O)CCNC(=O)[C@H](O)C(C)(C)COP(=O)([O-])OP(=O)([O-])OC[C@H]1O[C@@H](N2C=NC3=C2N=CN=C3N)[C@H](O)[C@@H]1OP(=O)([O-])[O-]>>*C(=O)N[C@@H](C)[C@H](O)CCCCCCCCCCCCCCC.CC(C)(COP(=O)([O-])OP(=O)([O-])OC[C@H]1O[C@@H](N2C=NC3=C2N=CN=C3N)[C@H](O)[C@@H]1OP(=O)([O-])[O-])[C@@H](O)C(=O)NCCC(=O)NCCS.[H+]
Status: approved, chemically balanced.

Literature: PMID:19095642, PMID:32835606
